Hrg (MGI:MGI:2146636)
GO-CAM causal activity model. Organism: Mus musculus.

Annotated activities:
- Hrg acts causally upstream of or within negative regulation of fibrinolysis [mutant phenotype: PMID 15869579]
- Hrg has serine-type endopeptidase inhibitor activity; input F2; occurs in blood [mutant phenotype: PMID 15869579]